YtkW, SAM-dependent methyltransferase (MITE MITE0000458; uniprot I3NN71, genpept ADZ13559.1)

Organism: Streptomyces sp. TP-A2060
Cluster: yatakemycin (MIBiG BGC0000466)
Cofactors: SAM
Thiocarboxylic acid S-methyltransferase

Reaction 1: methylation. S-methylation of thiocarboxylic acid moiety in the biosynthetic pathway of yatakemycin.
  COc1c(O)ccc2cc(C(=O)S)[nH]c12 => COc1c(O)ccc2cc(C(=O)SC)[nH]c12 (S-methylation on thiocarboxylic acid moiety of subunit A of yatakemycin.) [intermediate]
  COc1cc2cc(C(=O)S)[nH]c2cc1O => COc1cc2cc(C(=O)SC)[nH]c2cc1O (S-methylation on thiocarboxylic acid moiety of a non-native substrate analogue) [intermediate]
  reaction SMARTS: [#6:1]1:[#6:12](-[#8:13]):[#6:11]:[#6:10]:[#6:3]2:[#6:4]:[#6:5](-[#6:7](=[#8:9])-[#16:8]):[#7:6]:[#6:2]:1:2>>[#6:1]1:[#6:12](-[#8:13]):[#6:11]:[#6:10]:[#6:3]2:[#6:4]:[#6:5](-[#6:7](=[#8:9])-[#16:8]-[#6]):[#7:6]:[#6:2]:1:2
  EC 2.1.1
  evidence: In vitro assay; doi:10.1002/anie.202522109

References: doi:10.1002/anie.202522109